Pathway figure: PI3K signaling pathway and related target drugs in vascular smooth muscle cells
Paper: Role of PI3K in the Progression and Regression of Atherosclerosis. Yunyun Zhao, et al. Front Pharmacol. 2021;12:632378. PMC7985550, F3
Candidate Homo sapiens genes, from OCR of the figure and alias matching: IGF1, INS, RUNX2, BMP4, FOXO3, PTEN
Candidate Mus musculus genes, from OCR of the figure and alias matching: tor, Runx2, Bmp4, Foxo3, Pten

Caption: The PI3K signaling pathway and related target drugs in vascular smooth muscle cells. The PI3K signaling pathway has three main effects on vascular smooth muscle cells: 1. Proliferation and migration of smooth muscle cells. ① PDGF-BB activates PI3K/Akt/mTOR, promoting SMC proliferation and migration, while CTRP6 blocks this pathway ② Naringin inhibits TNF-α-induced PI3K/Akt/mTOR signaling, reduces MMP-9 secretion and inhibits cell proliferation and migration. ③ Tanshinone I and dopamine D1-like receptors inhibit proliferation by inhibiting IGF-1/IGF-1R signaling. ④ Apelin promotes migration through Apelin/APJ-mediated activation of PI3K/Akt/FOXO3a/MMP-2; furthermore, bone differentiation occurs through the inhibition of PI3K/Akt. ⑤ Ox-LDL promotes proliferation via PI3K/Akt/mTOR.⑥ Rosiglitazone inhibits INS/IR to activate PI3K/Akt/mTOR/P70S6K and promote proliferation. AGE/RAGE also promotes proliferation through PI3K/Akt 2. Osteogenic differentiation of smooth muscle cells⑦ VPO1 promotes ox-LDL-induced vascular calcification through the PI3K/AKT/Runx2 signaling pathway ⑧ miR-32 inhibits PTEN activity, promotes PI3K/Akt/RunX2 activation and exacerbates vascular calcification. ⑨ Lilaru peptide inhibits osteogenic differentiation by inhibiting PI3K/Akt/mTOR/S6K1 in combination with GLP-1R. ⑩Leptin promotes osteogenic differentiation via OB-Rb/PI3K/Akt/RANKL-BMP4. 3. Smooth muscle derived foam cells ⑪ miR-223 inhibits IGF-1/PI3K/Akt and Promote autophagy, reducing foam cell formation.
